# UDP-glucose:quercitrin 7-O-glucosyltransferase
KEGG reaction R09804

## Equation
Quercitrin + UDP-glucose <=> Quercetin 3-O-rhamnoside 7-O-glucoside + UDP

## Compounds
  UDP (C00015, C9H14N2O12P2)
  UDP-glucose (C00029, C15H24N2O17P2)
  Quercitrin (C01750, C21H20O11)
  Quercetin 3-O-rhamnoside 7-O-glucoside (C19796, C27H30O16)

## Substrate-product pairs
  UDP / UDP-glucose (RC00005)
  Quercitrin / Quercetin 3-O-rhamnoside 7-O-glucoside (RC00171)

## Pathways
  Flavone and flavonol biosynthesis (map00944)

## Enzymes
  (EC 2.4.1.-)

## Orthologs
  flavonol-3-O-L-rhamnoside-7-O-glucosyltransferase (UGT73C6, K22771): Arabidopsis UGT73C6

## Comment
  UGT73C6:flavonol-7-O-glucosyltransferase
